NKX3-1 (NK3 homeobox 1)
Homo sapiens, CollecTRI

Content: signed transcription factor to target gene interactions collected from curated and text-mined resources

Activated targets (5):
- CASP3 (caspase 3): ExTRI, GEREDB, GOA; PMID 15705778, 20599703, 21850191, 24961145
- NKX3-1 (NK3 homeobox 1): ExTRI, GOA; PMID 15880262, 16270157, 16763719, 16845664, 19263243, 19886863, 20195545, 20716579, 20855495, 21730289, 23368843
- ACTG2 (actin gamma 2, smooth muscle): ExTRI, GOA, NTNU curated, SIGNOR, TRRUST; PMID 10993896, 12450213, 16814806, 18296735, 18496575, 19797053
- SRF (serum response factor): GEREDB; PMID 11980664
- IGFBP3 (insulin like growth factor binding protein 3): GEREDB; PMID 19258508

Repressed targets (14):
- AR (androgen receptor): ExTRI, GEREDB, GOA, SIGNOR, TRRUST; PMID 16697957, 17202838, 18360715, 20363913, 23492366
- BCL2 (BCL2 apoptosis regulator): ExTRI, GEREDB, GOA; PMID 12679484, 14684736, 15817464, 16316993, 17191317, 17486276, 19137013, 19266349, 21940310, 22266868, 22331597, 22869582 and 5 more
- CCND1 (cyclin D1): ExTRI, TRRUST; PMID 17639064, 22179513
- CLU (clusterin): GOA; PMID 19597465
- CTSE (cathepsin E): GOA; PMID 19597465
- ESR1 (estrogen receptor 1): GOA, TRRUST; PMID 18794125
- FOS (Fos proto-oncogene, AP-1 transcription factor subunit): ExTRI, TRRUST; PMID 12173040, 22179513, 9632751
- KCNH2 (potassium voltage-gated channel subfamily H member 2): ExTRI, NTNU curated; PMID 17311278
- KLK3 (kallikrein related peptidase 3): ExTRI, GOA, TRRUST; PMID 16201967, 17483333, 18360715, 22155408
- QSOX1 (quiescin sulfhydryl oxidase 1): GOA; PMID 19597465
- RAMP1 (receptor activity modifying protein 1): ExTRI, NTNU curated; PMID 23867798
- SPRR2A (small proline rich protein 2A): GOA; PMID 19597465
- TWIST1 (twist family bHLH transcription factor 1): ExTRI, NTNU curated; PMID 23368843
- VEGFC (vascular endothelial growth factor C): ExTRI, GEREDB, GOA; PMID 18974119, 23836514

Targets with no sign in the literature, counted as activated by default (53):
- ABCB1 (ATP binding cassette subfamily B member 1): ExTRI; PMID 18059532
- ABL2 (ABL proto-oncogene 2, non-receptor tyrosine kinase): ExTRI; PMID 11375890
- TNF (tumor necrosis factor): ExTRI; PMID 9581775
- ACHE (acetylcholinesterase (Yt blood group)): ExTRI; PMID 11932420
- PML (PML nuclear body scaffold): ExTRI; PMID 16215989
- CASP9 (caspase 9): ExTRI; PMID 15705778, 24252419
- CBX5 (chromobox 5): ExTRI; PMID 20855495
- TP53 (tumor protein p53): ExTRI; PMID 11375890, 11395510, 17202838, 19242108, 22266868
- WIF1 (Wnt inhibitory factor 1): ExTRI; PMID 23975733
- SELENOH (selenoprotein H): ExTRI; PMID 22320386
- NKX3-2 (NK3 homeobox 2): GEREDB; PMID 12204261
- TBPL1 (TATA-box binding protein like 1): ExTRI; PMID 11375890
- SEPTIN9 (septin 9): ExTRI; PMID 12727837
- CASP8 (caspase 8): ExTRI; PMID 10830721
- BAX (BCL2 associated X, apoptosis regulator): ExTRI, GEREDB, GOA; PMID 12203124, 17213822, 17486276, 19054058, 19136938, 19242108, 19266349, 19801665, 21594902, 23291169, 8183578
- TRIM28 (tripartite motif containing 28): ExTRI; PMID 17942393
- MCL1 (MCL1 apoptosis regulator, BCL2 family member): ExTRI; PMID 16799968
- NBN (nibrin): ExTRI; PMID 18454873
- AKT1 (AKT serine/threonine kinase 1): ExTRI; PMID 24961145
- IGFBP6 (insulin like growth factor binding protein 6): ExTRI; PMID 21940310
- BCL2L1 (BCL2 like 1): ExTRI; PMID 11450946, 16214938, 16316993, 19439449, 21354697, 22869582, 23677993
- PTGFR (prostaglandin F receptor): ExTRI; PMID 21594902
- AHR (aryl hydrocarbon receptor): ExTRI; PMID 11455387
- CD44 (CD44 molecule (IN blood group)): ExTRI; PMID 21930790
- RAB3B (RAB3B, member RAS oncogene family): ExTRI; PMID 22083957
- LEP (leptin): ExTRI; PMID 17639064
- KRAS (KRas proto-oncogene, GTPase): ExTRI; PMID 10953306
- PRSS50 (serine protease 50): ExTRI; PMID 24252419
- HGF (hepatocyte growth factor): ExTRI; PMID 22301686
- SFRP1 (secreted frizzled related protein 1): ExTRI; PMID 23975733
- TAL1 (TAL bHLH transcription factor 1, erythroid differentiation factor): ExTRI; PMID 20855495, 22848398
- SPINT2 (serine peptidase inhibitor, Kunitz type 2): ExTRI; PMID 12914534
- CLIC4 (CLIC family member 4): ExTRI; PMID 16316993
- MAP3K5 (mitogen-activated protein kinase kinase kinase 5): ExTRI; PMID 21594902
- TMPRSS2 (transmembrane serine protease 2): TRRUST; PMID 24418414
- MAPK1 (mitogen-activated protein kinase 1): ExTRI; PMID 21594902
- SPDEF (SAM pointed domain containing ETS transcription factor): ExTRI; PMID 17483333
- CDKN1B (cyclin dependent kinase inhibitor 1B): ExTRI; PMID 23836514
- TRIM17 (tripartite motif containing 17): ExTRI; PMID 20559321
- XRCC6 (X-ray repair cross complementing 6): ExTRI; PMID 24563225
- GADD45A (growth arrest and DNA damage inducible alpha): ExTRI; PMID 9405685
- DKK3 (dickkopf Wnt signaling pathway inhibitor 3): ExTRI; PMID 23975733
- TFAP2A (transcription factor AP-2 alpha): ExTRI; PMID 16533807
- MDM2 (MDM2 proto-oncogene): ExTRI; PMID 12173040, 20530667
- PDLIM7 (PDZ and LIM domain 7): ExTRI; PMID 15613549
- MAP4K4 (mitogen-activated protein kinase kinase kinase kinase 4): ExTRI; PMID 17113036
- IGF1R (insulin like growth factor 1 receptor): GOA, TRRUST; PMID 18360715, 22179513
- CHD1 (chromodomain helicase DNA binding protein 1): ExTRI; PMID 23492366
- SHISA5 (shisa family member 5): ExTRI; PMID 15650240
- VEGFA (vascular endothelial growth factor A): TRRUST; PMID 18974119
- TP73 (tumor protein p73): ExTRI; PMID 17346710
- SIX6 (SIX homeobox 6): TRRUST; PMID 22848398
- B3GNT9 (UDP-GlcNAc:betaGal beta-1,3-N-acetylglucosaminyltransferase 9): ExTRI; PMID 17639064
